Transport systems of one family in the Transporter Classification Database (Putative transport proteins).

Uncharacterized protein of 481 aas and 7 TMSs in an apparently 2 + 3 + 2 arrangement.
  Example: UP of Lokiarchaeum sp.
  Protein: KKK43796 - KKK43796.1 hypothetical protein Lokiarch_23960 - Lokiarchaeum sp. GC14_75 - 7 TMS

Uncharacterized protein of 468 aas and 8 TMSs in a 3 + 3 + 2 arrangement.
  Example: UP of Candidatus Thorarchaeota archaeon
  Protein: KXH75393 - KXH75393.1 hypothetical protein AM324_05600 - Candidatus Thorarchaeota archaeon SMTZ1-83 - 8 TMS

Uncharacterized protein of 350 aas and 7 TMSs in a 2 + 3 + 2 TMS arrangement.
  Example: UP of Candidatus Odinarchaeota archaeon
  Protein: OLS18155 - OLS18155.1 hypothetical protein OdinLCB4_13940 - Candidatus Odinarchaeota archaeon LCB_4 - 7 TMS

Uncharacterized protein of 461 aas and 8 or 9 TMSs in a 3 + 3 + 2 or 3 arrangement.
  Example: UP of Candidatus Heimdallarchaeota archaeon B3-JM-08 (marine sediment metagenome)
  Protein: PWI49740.1 - hypothetical protein CEE45_01025 - Candidatus Heimdallarchaeota archaeon B3-JM-08 - 8 TMS

Together, these records describe The Uncharacterized Archaeal Family 2 of 7 TMSs (Ar2-7) Family (TC 9.B.289).